Ortholog: methanol dehydrogenase
KEGG ortholog K00093
Symbol: mdh
EC: 1.1.1.244

[Reactions catalysed]
* Methanol + NAD+ <=> Formaldehyde + NADH + H+ (R00605)

[Pathways]
* Methane metabolism (map00680)
* Metabolic pathways (map01100)
* Microbial metabolism in diverse environments (map01120)

[Functional classification]
* Enzymes > 1. Oxidoreductases > 1.1  Acting on the CH-OH group of donors > 1.1.1  With NAD+ or NADP+ as acceptor > 1.1.1.244  methanol dehydrogenase

[Cross-references]
* GO: 0050093

[References]
* Arfman N et al. Methanol metabolism in thermotolerant methylotrophic Bacillus strains involving a novel catabolic NAD-dependent methanol dehydrogenase as a key enzyme. Arch Microbiol 152:280-8 (1989) PMID:2673121
* de Vries GE et al. Cloning, expression, and sequence analysis of the Bacillus methanolicus C1 methanol dehydrogenase gene. J Bacteriol 174:5346-53 (1992) PMID:1644761
